SNR76 (SGD:S000007310)
GO-CAM causal activity model. Organism: Saccharomyces cerevisiae S288C.

Annotated activities:
- SNR76 acts in rRNA methylation [direct assay: PMID 9891049]
- SNR76 has rRNA 2'-O-ribose methylation guide activity [match to sequence model: PMID 10024243]
Other statements:
- SNR76 (located in nucleolus) [curator inference: PMID 10024243]
- SNR76 (part of box C/D methylation guide snoRNP complex) [curator inference: PMID 10024243]